MNXR156026: D tyrosine transport via diffusion extracellular to periplasm

Reaction: D Tyrosine (MNXM1094332) [side 1] = D Tyrosine (MNXM1094332) [side 2]
Mass and charge balanced. Transport between compartments.
Compounds:
- D Tyrosine (MNXM1094332; biggM:tyr__D)

The same reaction in each source database:
- BiGG DTYRtex (D tyrosine transport via diffusion extracellular to periplasm): D Tyrosine [periplasm] = D Tyrosine [extracellular]
- BiGG EX_tyr__D_e (D Tyrosine exchange): D Tyrosine [model boundary] = D Tyrosine [extracellular]
